Text mining of the figure suggests these Homo sapiens genes: IL1B, MYD88, KRAS, IRAK4, RALB, TBK1

Caption: Signaling crosstalk between the KRAS and NF-κB pathways. The crosstalk of oncogenic KRAS with NF-κB pathway to promote cellular proliferation, survival, and secretion of cytokines.
Paper: Deciphering the Role of Innate Immune NF-ĸB Pathway in Pancreatic Cancer. Namrata Khurana, et al. Cancers (Basel). 2020 Sep;12(9):2675. PMC7564842, Figure 2
Pathway figure: Signaling crosstalk between the KRAS and NFKB pathways
